Most enriched pathways after Foxa1 knockout in male bladders
PMC4419202

Candidate Homo sapiens genes, from OCR of the figure and alias matching: EOMES, SERPINE1, TNFSF18, KLF6, ORM1
